# Single-pass type I membrane protein;Extracellular side
Organism: Homo sapiens
Source: UniProt location, features

Members (9):
- CD99L2, CSPG4, FRAS1, KIR2DS5, MMP15, MMP16, MUC21, SORT1, TP53I13